Organism: Homo sapiens

Regulation collected from pathway and interaction resources:
Signalling regulators without a cited paper, each activates [this gene product]: RCC1 [Wang]
AR (Androgen receptor) regulates transcription of [this gene product] [HTRIdb; PMID 20610535]
Binding partners, no direction known: NDC1 [HINT, HPRD; PMID 35679397, 16600873]; NUP107 [HINT, SPIKE; PMID 17235358, 26496610]; NUP155 [HINT, Wang; PMID 27081072, 34646014, 35679397]; NUP188 [HINT, Wang; PMID 35679397]; NUP205 [HINT, HPRD, SPIKE, Wang; PMID 17235358, 27081072, 34646014, 35679397, 35679425, 9348540]; NUP35 [HINT, Lit-BM-17, Wang; PMID 27194810, 35679397, 35679425, 24927568]

Intercellular roles and location: intracellular, transmembrane

Target: NUP93
Identifier: Q8N1F7
Protein name: Nuclear pore complex protein Nup93